Reaction catalysed:
- N-acetyl-D-glucosamine 6-phosphate + H2O = D-glucosamine 6-phosphate + acetate
Rhea reactions: N-acetyl-D-glucosamine 6-phosphate + H2O = D-glucosamine 6-phosphate + acetate (RHEA:22936)
Cofactors recorded on its proteins: a divalent metal cation (13), Zn(2+) (1), Co(2+) (1), Mn(2+) (1), Cd(2+) (1), Fe(2+) (1), Ni(2+) (1)
Pathways recorded on its proteins:
- Amino-sugar metabolism; N-acetylneuraminate degradation; D-fructose 6-phosphate from N-acetylneuraminate (7)
- Amino-sugar metabolism; N-acetylneuraminate degradation (5)

Swiss-Prot proteins (15 in 15 organisms):
- Bacillus subtilis (strain 168): nagA (O34450)
- Bos taurus (Bovine): AMDHD2 (A7MBC0)
- Caenorhabditis elegans: F59B2.3 (P34480)
- Danio rerio (Zebrafish) (Brachydanio rerio): amdhd2 (Q6P0U0)
- Drosophila melanogaster (Fruit fly): CG17065 (Q9VR81)
- Escherichia coli (strain K12): nagA (P0AF18)
- Escherichia coli O157:H7: nagA (P0AF19)
- Haemophilus influenzae (strain ATCC 51907 / DSM 11121 / KW20 / Rd): nagA (P44537)
- Homo sapiens (Human): AMDHD2 (Q9Y303)
- Lysinibacillus sphaericus (Bacillus sphaericus): nagA (Q84F86)
- Mus musculus (Mouse): Amdhd2 (Q8JZV7)
- Rattus norvegicus (Rat): Amdhd2 (Q5BJY6)
- Shewanella sp. (strain ANA-3): agaAII (A0KYQ5)
- Vibrio cholerae serotype O1 (strain ATCC 39315 / El Tor Inaba N16961): nagA (O32445)
- Vibrio furnissii: manD (P96166)

This is EC 3.5.1.25, N-acetylglucosamine-6-phosphate deacetylase.
Class: Hydrolases (EC 3.-.-.-) > Acting on carbon-nitrogen bonds, other than peptide bonds (EC 3.5.-.-) > In linear amides (EC 3.5.1.-)
Comments:
- Formerly EC 3.5.1.80.
